Antigens, Viral
Homo sapiens, Comparative Toxicogenomics Database, MeSH D000956

Antigens, Viral results in increased expression of protein:
- MYD88, TICAM2, TIRAP, TRAF6 (PMID 26861016)

Antigens, Viral results in increased phosphorylation of protein:
- IRF3, RELA, TBK1 (PMID 26861016)

Antigens, Viral results in increased expression of mRNA:
- IFIT1 (PMID 28003376)
- IFNB1 (PMID 26861016)

Antigens, Viral results in increased activity of protein:
- TLR7 (PMID 28003376)

Interactions in context:
- [Prednisolone results in increased susceptibility to Protein Kinase Inhibitors] inhibits the reaction [Antigens, Viral results in increased expression of IFIT1 mRNA] (PMID 28003376)
- [Protein Kinase Inhibitors results in increased susceptibility to Prednisolone] inhibits the reaction [Antigens, Viral results in increased expression of IFIT1 mRNA] (PMID 28003376)
- IRF3 protein promotes the reaction [Antigens, Viral results in increased expression of IFNB1 mRNA] (PMID 26861016)
- TBK1 protein promotes the reaction [Antigens, Viral results in increased expression of IFNB1 mRNA] (PMID 26861016)
- Antigens, Viral inhibits the reaction [TBK1 protein binds to TRAF3 protein] (PMID 26861016)

Effects on cell and tissue processes:
- [[Cycloheximide results in increased negative regulation of translation] which results in decreased abundance of Antigens, Viral] which results in increased negative regulation of interferon-beta production, in HEK293 Cells (PMID 26861016)
- [Cycloheximide results in increased negative regulation of translation] which results in decreased abundance of Antigens, Viral, in HEK293 Cells (PMID 26861016)
- Antigens, Viral results in increased positive regulation of interferon-beta production, in HEK293 Cells (PMID 26861016)
- Antigens, Viral results in increased positive regulation of interferon-beta production, in HeLa Cells (PMID 26861016)
- Brefeldin A inhibits the reaction [Antigens, Viral results in increased positive regulation of interferon-beta production], in HeLa Cells (PMID 26861016)
- Antigens, Viral results in increased positive regulation of NF-kappaB transcription factor activity, in HEK293 Cells (PMID 26861016)
